SMAD3 (SMAD family member 3)
Signalling relations curated in SPIKE. Organism: Homo sapiens.

Member of: CBP-PIAS3-SMAD3 (complex); P300-PIAS3-SMAD3 (complex); SMAD3-FOXOs (complex); E2F4-SMAD3 (complex); R-SMAD (family)
Upstream: Foxos activates (+) SMAD3 by transcription regulation [van der Vos 2008, PMID 18391971]
Upstream: LEF/TCF-BETA CATENIN activates (+) SMAD3 by physical interaction [Lei 2004, PMID 15292219]
Upstream: CSNK1G2 inhibits (-) SMAD3 by phosphorylation [Guo 2008, PMID 18794808]
Upstream: MAPK8 activates (+) SMAD3 by phosphorylation [Engel 1999, PMID 10601313]
Upstream: MAPK14 activates (+) SMAD3 by phosphorylation [Furukawa 2003, PMID 14512875]
Upstream: CREBBP activates (+) SMAD3 by acetylation [Simonsson 2006, PMID 17074756]
Upstream: EP300 activates (+) SMAD3 by acetylation [Simonsson 2006, PMID 17074756]
Upstream: SUMO ligases activates (+) SMAD3 by sumoylation [Ohshima 2003, PMID 14514699]
Upstream: TGFBR1 activates (+) SMAD3 by phosphorylation [Conery 2004, PMID 15104092]
Upstream: AKT1 activates (+) SMAD3 by physical interaction [Conery 2004, PMID 15104092]
Upstream: TGFBR2 activates (+) SMAD3 by phosphorylation [Conery 2004, PMID 15104092]
Downstream: SMAD3 activates (+) DAPK1 by transcription regulation [Jang 2002, PMID 11740493]
Downstream: SMAD3 activates (+) GNRHR by transcription regulation [Cheng 2005, PMID 15561800]
Downstream: SMAD3 activates (+) the regulation of CDKN1A by Foxos by transcription regulation, acting on FOXO1 [van der Vos 2008, PMID 18391971]
Downstream: SMAD3 activates (+) LEF/TCF-BETA CATENIN by physical interaction, acting on TCF7L2 [Lei 2004, PMID 15292219]
Downstream: SMAD3 activates (+) NANOG by transcription regulation [Shin 2011, PMID 21402155]
Downstream: SMAD3 activates (+) mir181. Drosha-mediated miRNA maturation. [Wang 2011, PMID 21102523]
Downstream: SMAD3 activates (+) Drosha (small) by physical interaction, acting on DGCR8 [Wang 2011, PMID 21102523]
Interacts with: JUN [PMID 9732876]; GTF2IRD1 [PMID 15527767]; ZNF329 (Y2H) [PMID 15231748]; ATF2 [PMID 10085140]; EPAS1 (IP) [PMID 15231748, 16189514]; CRK [PMID 15527767]; SMURF1 (Y2H) [PMID 15231748]; PIAS3 (IP) [PMID 16189514]; HIVEP1 (IP) [PMID 15231748, 16713569]; IL36RN (Y2H) [PMID 17145710]; EIF4ENIF1 (IP) [PMID 16713569]; MYO5B [PMID 15527767]; PLAGL1 (Y2H) [PMID 15231748]; MEN1 (IP) [PMID 16189514, 16997566]; ZFYVE9 (IP) [PMID 12154125, 16189514]; TPM3 [PMID 15527767]; CYP11A1 (IP) [PMID 15231748, 16189514]; TGM2 (IP) [PMID 15231748, 16189514]; TGFBR1 [PMID 9311995]; CCDC186 [PMID 15527767]; PARD3 [PMID 12650946]; ZEB1 [PMID 12743038]; NOTCH1 (IP) [PMID 14638857, 16713569]; FOXO4 [PMID 15084259]; TOB1 (IP) [PMID 16189514]
Interacts with: EID2 [PMID 14612439]; SPTBN1 [PMID 12543979]; SREBF2 (Y2H) [PMID 15527767, 17145710]; SRY (Y2H) [PMID 15527767, 17145710]; MED15 [PMID 12167862]; CTNNB1 [PMID 12000714]; SNRNP70 (Y2H) [PMID 15231748]; ATF3 (IP) [PMID 12718878, 16189514]; ZEB2 [PMID 10400677, 15231748]; SOX9 [PMID 15623506]; SP1 [PMID 10878024]; SAP130 (Y2H) [PMID 15231748]; AR (IP) [PMID 11248024, 11280774, 16713569]; RSPH3 [PMID 15527767]; XPO4 [PMID 16449645]; PYGL [PMID 15527767]; DAB2 (IP) [PMID 11387212, 16713569]; PRKAR2A [PMID 14966294]; CXXC5 (IP) [PMID 15231748, 16189514]; MAX (IP) [PMID 16189514]; E2F4 [PMID 12150994]; LMNA [PMID 15527767]; VSIR (Y2H) [PMID 15231748]; GMEB1 (IP) [PMID 15231748, 16189514]; SNW1 [PMID 11278756]
Interacts with: STRAP (IP) [PMID 16189514]; FOXO1 [PMID 15084259]; SMAD4 (IP) [PMID 9311995, 15231748, 16189514, 19135894]; SMAD3 [PMID 15527767]; SMAD3 [PMID 15527767]; PRTN3 (Y2H) [PMID 15527767, 17145710]; RUNX2 [PMID 10962029]; PRDM4 (IP) [PMID 15231748, 16189514]; CSH2 (IP) [PMID 16189514]; JPH3 [PMID 15527767]; PLAG1 (Y2H) [PMID 15231748]; TMED1 (IP) [PMID 15231748, 16189514]; FOS [PMID 9732876]; KLHL9 [PMID 15527767]; ST6GALNAC2 (Y2H) [PMID 15231748]; NUP214 [PMID 12917407]; KPNB1 [PMID 10846168]; KRT2 [PMID 15527767]; SKIL [PMID 11691834, 15231748]; FOXH1 [PMID 9858566]; CDK4 (IP) [PMID 16189514]; PAEP (Y2H) [PMID 15527767, 17145710]; DVL1 [PMID 12650946, 15955531]; EP300 [PMID 9843571]; ESR1 [PMID 11555647]
Interacts with: MCM3AP (Y2H) [PMID 15231748]; JUNB (IP) [PMID 10220381, 16189514]; CDK2 (IP) [PMID 16189514]; KANSL1 (Y2H) [PMID 15231748]; RPLP0 (IP) [PMID 15231748, 16189514]; HEY1 (IP) [PMID 15231748, 16189514]; CDC16 [PMID 11691834]; PML (IP) [PMID 16189514]; ZBTB16 (IP) [PMID 15231748, 16189514]; CUL1 [PMID 11359933]; BTRC [PMID 11359933]; ERBIN [PMID 12650946]; JPH1 (Y2H) [PMID 17145710]; IL37 [PMID 15527767]; ACTB (Y2H) [PMID 15527767, 17145710]; KMT2B (Y2H) [PMID 15231748]; CDC27 (IP) [PMID 11691834, 16189514]; JUND [PMID 10220381]; VIM [PMID 15527767]; SF3A1 [PMID 15527767]; RBL1 (IP) [PMID 12150994, 16189514]; ZDHHC4 [PMID 15527767]; HEYL (IP) [PMID 15231748, 16189514]; FLNA (Y2H) [PMID 15231748]; SMAD2 [PMID 9311995]
Interacts with: ZNF83 (Y2H) [PMID 15231748]; GRB2 [PMID 17474147]; PSMD11 (Y2H) [PMID 15231748]; ODC1 [PMID 15527767]; SKI (Y2H) [PMID 10485843, 12857746, 17145710]; MTF2 (IP) [PMID 15231748, 16189514]; CFDP1 (IP) [PMID 15231748, 16189514]; RANBP9 (Y2H) [PMID 15231748]; EPB41 [PMID 15527767]; MYC [PMID 11804592]; PCDH1 (IP) [PMID 15231748, 16189514]; PPP2R1A (IP) [PMID 15231748, 16189514]; CEBPB [PMID 12202226]; DDX5 [PMID 15464984]; ETS1 [PMID 11590145]; MBD1 (IP) [PMID 16713569]; GGA1 (Y2H) [PMID 15231748]; AGL (Y2H) [PMID 17145710]; RBX1 [PMID 11359933]; XRCC6 (IP) [PMID 15231748, 16189514]; KDM2A (Y2H) [PMID 15231748]; NUP153 [PMID 12917407]; KAT2B [PMID 11058129]; BPTF [PMID 18974875]; PRKAR1B [PMID 14966294]
Interacts with: EBI3 (IP) [PMID 15231748, 16189514]; PAPPA (Y2H) [PMID 15231748]; RNF111 (IP) [PMID 16189514]; KRT10 (Y2H) [PMID 15527767, 17145710]; HNF4A [PMID 12631740]; LEF1 [PMID 10890911]; NFYC [PMID 12023901]; E2F5 [PMID 12150994]; FOXO3 [PMID 15084259]; NCOA6 (Y2H) [PMID 15231748]; ANAPC10 (IP) [PMID 16189514]; ANK3 (Y2H) [PMID 15231748]; NR3C1 (IP) [PMID 16189514]; NEDD4L [PMID 15496141]; DACH1 (Y2H) [PMID 14525983, 17145710]